GABRA4
Organism: Homo sapiens
Identifier: P48169
Protein name: Gamma-aminobutyric acid receptor subunit alpha-4

Regulation collected from pathway and interaction resources:
- PRKCG (Protein kinase C gamma type) acts on GABRA4 [HPRD, PhosphoPoint, SPIKE; PMID 12091471, 16713569]
- PCDH19 (Protocadherin-19) activates GABRA4 [SIGNOR; PMID 29360992]
- Signalling regulators without a cited paper, each activates GABRA4: UBA1, UBE2A, UBE3A [Wang]
- FOXP3 (Forkhead box protein P3) regulates transcription of GABRA4 [HTRIdb; PMID 20554955]

Intercellular roles and location: cell surface, extracellular, intracellular, ion channel, plasma membrane, receptor, transmembrane, transporter